ESR1-SP1 complex
Homo sapiens, CORUM

Functions: nucleus; response to estradiol; cellular response to hormone stimulus; positive regulation of DNA-templated transcription
Drugs: Using gene expression experiments in MCF-7 cells and other cell lines, it was shown that estradiol (E2), tamoxifen and fulvestrant (ICI 182,780) increase the transcription activity of the ESR1-SP1 complex (PMID: 10681512).
Cell line: MCF-7 cells; MDA-MB-231 cells; HeLa cells
Purification: gst pull down; electrophoretic mobility shift assay
Reference: PMID 10681512

Subunits (2):
- ESR1 (estrogen receptor 1): Estrogen receptor
- SP1 (Sp1 transcription factor): Transcription factor Sp1
